FIGF
Organism: Homo sapiens

Receptors in cell-cell communication lists:
1. FLT1 (Vascular endothelial growth factor receptor 1): listed by Ramilowski 2015, iTALK; putative; growth factor
2. FLT4 (Vascular endothelial growth factor receptor 3): listed by Ramilowski 2015, iTALK; literature supported; growth factor
3. ITGA1 (Integrin alpha-1): listed by Ramilowski 2015, iTALK; putative; growth factor
4. ITGA2 (Integrin alpha-2): listed by Ramilowski 2015, iTALK; putative; growth factor
5. ITGA4 (Integrin alpha-4): listed by Ramilowski 2015, iTALK; putative; growth factor
6. ITGA5 (Integrin alpha-5): listed by Ramilowski 2015, iTALK; putative; growth factor
7. ITGA9 (Integrin alpha-9): listed by Ramilowski 2015, iTALK; literature supported; growth factor
8. ITGB1 (Integrin beta-1): listed by Ramilowski 2015, iTALK; putative; growth factor
9. KDR (Vascular endothelial growth factor receptor 2): listed by Ramilowski 2015, iTALK; literature supported; growth factor
10. NRP2 (Neuropilin-2): listed by Ramilowski 2015, iTALK; literature supported; growth factor